# Pyroxamine maleate (USAN)
KEGG drug D05664

Properties:
Formula: C18H20ClNO. C4H4O4
Exact mass: 417.1343
Mol weight: 417.88

Efficacy:
Antihistaminic

Targets:
HRH1

Pathways of the targets:
Neuroactive ligand-receptor interaction (hsa04080)
Inflammatory mediator regulation of TRP channels (hsa04750)

Classification:
Target-based classification of drugs > G Protein-coupled receptors > Rhodopsin family > Histamine > HRH1

Cross-references:
CAS: 5560-75-8
PubChem: 47207325
LigandBox: D05664
NIKKAJI: J252.784G
